superoxide radicals degradation

Organism: Saccharomyces cerevisiae S288C
Source: YeastPathways SGD 22.5

Steps:
1. 2 H+ + 2 superoxide => hydrogen peroxide + oxygen (EC 1.15.1.1; SUPEROX-DISMUT-RXN)
   enzyme: superoxide dismutase, encoded by SOD2 (YHR008C); evidence: PMID 15851472
   enzyme: superoxide dismutase, gene not recorded (protein CPX-2896); evidence: PMID 3290902
2. 2 hydrogen peroxide => 2 H2O + oxygen (EC 1.11.1.21, 1.11.1.6; CATAL-RXN)
   enzyme: catalase, encoded by CTT1 (YGR088W); cofactors: heme b, NADPH; evidence: PMID 12054464
   enzyme: catalase A, encoded by CTA1 (YDR256C); cofactors: heme b, NADPH; evidence: PMID 12054464

Genes (4): SOD2, CTT1, CTA1, SOD1

Identifier: DETOX1-PWY
Synonyms: removal of superoxide radicals
Pathway class: Reactive Oxygen Species Degradation
Evidence: experimental
References: PMID 12054464, 3290902, 15851472
